Organism: Mus musculus
Source: miRTarBase
Content: experimentally tested microRNA to target interactions; genes are those of the organism named

Weak evidence from HITS-CLIP聽, PMID 24038734 (2):
Ankrd69, Hps3

microRNA: hsa-miR-154-3p
